Pathway figure: Chronic heat stress induces the disorder of gut transport and immune function associated with endoplasmic reticulum stress in growing pigs
Paper: Chronic heat stress induces the disorder of gut transport and immune function associated with endoplasmic reticulum stress in growing pigs. Shanlong Tang, et al. Anim Nutr. 2022 Dec;11:228-241. PMC9556788, F7
Automatic matches of the figure's words to Homo sapiens gene names (unchecked): C4A, C1QA, C9, CFP, C1QB, FCRL6, TNFRSF17, TMIGD1, NUAK2, SOCS4, TNFSF15, EHD2, GDI1, MYO1C, XPO1, AP1S1, SEC23B, NAPA, VPS36, GOLPH3, SRP68, FKBP4, SURF4, C1QBP, C4BPA, DENND4C, KIF21A, PRKAR2A, ATP10B, SH3BGRL, LYPD8, LRRFIP2, HIP1R, TRIM31, TRIM21, UBE2L6, UBE2V2, CACYBP, PSME1, RPS6, MARS1, RPS7, IARS2, CARHSP1, EIF4A2, KIF1B, SYT2, CLTC, ATP11B, SYT12, CP, SNAR-E, C3, C5, C2, MASP2, AK3, TPK1, PYGB, FH, SDHB, ACLY, SUCLG1, IDH2, POR, ACADL

Caption: Transcriptomics and proteomics revealed that chronic heat stress interfered with intestinal immunity and caused intestinal endoplasmic reticulum (ER) stress. (A and B) Fold change of differentially expressed genes or proteins related to intestinal immunity, (D) energy metabolism, (E and F) vesicle transport and protein sorting, (G) protein degradation (ubiquitin-mediated proteasome pathway) and protein synthesis; (H) the process of heat stress-induced ER stress or abnormal energy metabolism, as well as (C) complement cascade activation. (Full name of differential expression genes or proteins seen in supplementary file 1 or 3).
